MNXR188690: Propanoyl-CoA: succinate CoA-transferase

Reaction: propanoate + succinyl-CoA = propanoyl-CoA + succinate
Mass and charge balanced.
Compounds:
- propanoate (MNXM1094052; chebi:17272), C3H5O2, charge -1, SMILES CCC(=O)[O-]
- succinyl-CoA (MNXM1104774; chebi:57292), C25H35N7O19P3S, charge -5, SMILES CC(C)(COP(=O)([O-])OP(=O)([O-])OC[C@H]1O[C@@H](N2C=NC3=C2N=CN=C3N)[C@H](O)[C@@H]1OP(=O)([O-])[O-])[C@@H](O)C(=O)NCCC(=O)NCCSC(=O)CCC(=O)[O-]
- propanoyl-CoA (MNXM1364266; chebi:57392), C24H36N7O17P3S, charge -4, SMILES CCC(=O)SCCNC(=O)CCNC(=O)[C@H](O)C(C)(C)COP(=O)([O-])OP(=O)([O-])OC[C@H]1O[C@@H](N2C=NC3=C2N=CN=C3N)[C@H](O)[C@@H]1OP(=O)([O-])[O-]
- succinate (MNXM25; chebi:30031), C4H4O4, charge -2, SMILES O=C([O-])CCC(=O)[O-]
EC numbers: 2.8.3.-; 2.8.3.1 (propionate CoA-transferase); 2.8.3.18 (succinyl-CoA:acetate CoA-transferase); 2.8.3.27 (propanoyl-CoA:succinate CoA transferase)

The same reaction in each source database:
- BiGG PPCSCT (Propanoyl-CoA: succinate CoA-transferase): Propionate (n-C3:0) + Succinyl-CoA = Propanoyl-CoA + Succinate
- KEGG R11773 (propionyl-CoA:succinate CoA transferase): Propanoyl-CoA + Succinate <=> Succinyl-CoA + Propanoate
- MetaCyc RXN0-268: propanoyl-CoA + succinate <=> propanoate + succinyl-CoA
- Rhea 28010: propanoyl-CoA + succinate = propanoate + succinyl-CoA
- SABIO-RK 14385: Succinyl-CoA + Propanoate = Succinate + Propanoyl-CoA
- ModelSEED rxn09174 (RXN0-268.c; Propanoyl-CoA: succinate CoA-transferase): Succinate + Propionyl-CoA = Succinyl-CoA + Propionate
